# References for The Inorganic Phosphate Transporter (PiT) Family (TC 2.A.20)

Aguilar-Barajas E., Diaz-Perez C., Ramirez-Diaz MI., Riveros-Rosas H. and Cervantes C. (2011). Bacterial transport of sulfate, molybdate, and related oxyanions. Biometals. 24(4):687-707.
Ahn, J., J. Hong, M. Park, H. Lee, E. Lee, C. Kim, J. Lee, E.S. Choi, J.K. Jung, and H. Lee. (2009). Phosphate-responsive promoter of a Pichia pastoris sodium phosphate symporter. Appl. Environ. Microbiol. 75: 3528-3534.
Asady, B., C.F. Dick, K. Ehrenman, T. Sahu, J.D. Romano, and I. Coppens. (2020). A single Na+-Pi cotransporter in Toxoplasma plays key roles in phosphate import and control of parasite osmoregulation. PLoS Pathog 16: e1009067. [Epub: Ahead of Print]
Beard, S.J., R. Hashim, G. Wu, M.R. Binet, M.N. Hughes, and R.K. Poole. (2000). Evidence for the transport of zinc(II) ions via the pit inorganic phosphate transport system in Escherichia coli. FEMS Microbiol. Lett. 184: 231-235.
Borghese, R., L. Canducci, F. Musiani, M. Cappelletti, S. Ciurli, R.J. Turner, and D. Zannoni. (2016). On the role of a specific insert in acetate permeases (ActP) for tellurite uptake in bacteria: Functional and structural studies. J Inorg Biochem 163: 103-109.
Bøttger, P. and L. Pedersen. (2011). Mapping of the minimal inorganic phosphate transporting unit of human PiT2 suggests a structure universal to PiT-related proteins from all kingdoms of life. BMC Biochem 12: 21.
Bøttger, P., S.E. Hede, M. Grunnet, B. Høyer, D.A. Klaerke, and L. Pedersen. (2006). Characterization of transport mechanisms and determinants critical for Na+-dependent Pi symport of the PiT family paralogs human PiT1 and PiT2. Am. J. Physiol. Cell Physiol. 291: C1377-1387.
Cui, J., X. Yang, J. Yang, R. Jia, Y. Feng, and B. Shen. (2022). A Coccidia-Specific Phosphate Transporter Is Essential for the Growth of Toxoplasma gondii Parasites. Microbiol Spectr e0218622. [Epub: Ahead of Print]
Daram, P., S. Brunner, C. Rausch, C. Steiner, N. Amrhein and M. Bucher (1999). Pht2;1 encodes a low-affinity phosphate transporter from Arabidopsis. Plant Cell 11: 2153-2166.
Elías, A.O., M.J. Abarca, R.A. Montes, T.G. Chasteen, J.M. Pérez-Donoso, and C.C. Vásquez. (2012). Tellurite enters Escherichia coli mainly through the PitA phosphate transporter. Microbiologyopen 1: 259-267.
Farrell, K.B., G.E. Tusnady, and M.V. Eiden. (2009). New structural arrangement of the extracellular regions of the phosphate transporter SLC20A1, the receptor for gibbon ape leukemia virus. J. Biol. Chem. 284: 29979-29987.
Feng, H., X. Li, D. Sun, Y. Chen, G. Xu, Y. Cao, and L.Q. Ma. (2021). Expressing Phosphate Transporter PvPht2;1 Enhances P Transport to the Chloroplasts and Increases Arsenic Tolerance in. Environ Sci Technol. [Epub: Ahead of Print]
Ferrada, E. and G. Superti-Furga. (2022). A structure and evolutionary-based classification of solute carriers. iScience 25: 105096.
Harris, R.M., D.C. Webb, S.M. Howitt and G.B. Cox (2001). Characterization of PitA and PitB from Escherichia coli. J. Bacteriol. 183: 5008-5014.
Jackson, R.J., M.R. Binet, L.J. Lee, R. Ma, A.I. Graham, C.W. McLeod, and R.K. Poole. (2008). Expression of the PitA phosphate/metal transporter of Escherichia coli is responsive to zinc and inorganic phosphate levels. FEMS Microbiol. Lett. 289: 219-224.
Kim, S., T.D. Lieberman, and R. Kishony. (2014). Alternating antibiotic treatments constrain evolutionary paths to multidrug resistance. Proc. Natl. Acad. Sci. USA 111: 14494-14499.
Kurita, H., H. Kitaura, K. Nishii, T. Masaka, K. Ohuchi, M. Inden, A. Kakita, M. Osawa, and I. Hozumi. (2025). Generation of a new Slc20a2 knockout mouse line as in vivo model for primary brain calcification. Mol Brain 18: 70.
Li, J., W. Dong, Z. Li, H. Wang, H. Gao, and Y. Zhang. (2019). Impact of SLC20A1 on the Wnt/β‑catenin signaling pathway in somatotroph adenomas. Mol Med Rep. [Epub: Ahead of Print]
Li, M., N. Yang, X. Li, N. Duan, S. Qin, M. Wang, Y. Zhou, Y. Jin, W. Wu, S. Jin, and Z. Cheng. (2024). Host Cells Upregulate Phosphate Transporter PIT1 to Inhibit Intracellular Growth. Int J Mol Sci 25:.
Li, S.H., B.B. Xia, C. Zhang, J. Cao, and L.H. Bai. (2012). Cloning and characterization of a phosphate transporter gene in Dunaliella salina. J Basic Microbiol 52: 429-436.
Li, Y., X. Lin, M. Zhu, J. Li, Z. Yuan, and H. Xu. (2020). Whole‑exome sequencing identifies a novel mutation of SLC20A2 (c.C1849T) as a possible cause of hereditary multiple exostoses in a Chinese family. Mol Med Rep 22: 2469-2477.
Maheshwari, U., J.M. Mateos, U. Weber-Stadlbauer, R. Ni, V. Tamatey, S. Sridhar, A. Restrepo, P.A. de Jong, S.F. Huang, J. Schaffenrath, S.A. Stifter, F. Szeri, M. Greter, H.L. Koek, and A. Keller. (2023). Inorganic phosphate exporter heterozygosity in mice leads to brain vascular calcification, microangiopathy, and microgliosis. Brain Pathol. [Epub: Ahead of Print]
Mann, B.J., B.J. Bowman, J. Grotelueschen and R.L. Metzenberg (1989). Nucleotide sequence of pho-4, encoding a phosphate-repressible phosphate permease of Neurospora crassa. Gene 83: 281-289.
Mansilla, M.C. and D. de Mendoza. (2000). The Bacillus subtilis cysP gene encodes a novel sulphate permease related to the inorganic phosphate transporter (Pit) family. Microbiology 146(Pt4): 815-821.
Martinez, P. and B.L. Persson (1998). Identification, cloning and characterization of a derepressible Na+-coupled phosphate transporter in Saccharomyces cerevisiae. Mol. Gen. Genet. 258: 628-638.
McCarthy, S., C. Ai, G. Wheaton, R. Tevatia, V. Eckrich, R. Kelly, and P. Blum. (2014). Role of an archaeal PitA transporter in the copper and arsenic resistance of Metallosphaera sedula, an extreme thermoacidophile. J. Bacteriol. 196: 3562-3570.
Monfrini, E., F. Arienti, P. Rinchetti, F. Lotti, and G.M. Riboldi. (2023). Brain Calcifications: Genetic, Molecular, and Clinical Aspects. Int J Mol Sci 24:.
Mousseau, G., N. Préault, S. Souquere, C. Bireau, P. Cassonnet, A. Bacquin, L. Beck, G. Pierron, Y. Jacob, A. Dupressoir, and T. Heidmann. (2024). Sodium-dependent phosphate transporter PiT1/SLC20A1 as the receptor for the endogenous retroviral envelope syncytin-B involved in mouse placenta formation. J. Virol. 98: e0091524.
Młodzińska, E. and M. Zboińska. (2016). Phosphate Uptake and Allocation - A Closer Look at Arabidopsis thaliana L. and Oryza sativa L. Front Plant Sci 7: 1198.
Naureen, Z., A. Sham, H. Al Ashram, S.A. Gilani, S. Al Gheilani, F. Mabood, J. Hussain, A. Al Harrasi, and S.F. AbuQamar. (2018). Effect of phosphate nutrition on growth, physiology and phosphate transporter expression of cucumber seedlings. Plant Physiol. Biochem 127: 211-222. [Epub: Ahead of Print]
Persson, B.L., A. Berhe, U. Fristedt, P. Martinez, J. Pattison, J. Petersson and R. Weinander (1998). Phosphate permeases of Saccharomyces cerevisiae. Biochim. Biophys. Acta 1365: 23-30.
Persson, B.L., J. Petersson, U. Fristedt, R. Weinander, A. Berhe and J. Pattison (1999). Phosphate permeases of Saccharomyces cerevisiae: structure, function and regulation. Biochim. Biophys. Acta 1422: 255-272.
Ravera, S., H. Murer, and I.C. Forster. (2013). An Externally Accessible Linker Region in the Sodium-Coupled Phosphate Transporter PiT-1 (SLC20A1) is Important for Transport Function. Cell Physiol Biochem 32: 187-199.
Ravera, S., L.V. Virkki, H. Murer, and I.C. Forster. (2007). Deciphering PiT transport kinetics and substrate specificity using electrophysiology and flux measurements. Am. J. Physiol. Cell Physiol. 293: C606-620.
Saier, M.H., Jr., B.H. Eng, S. Fard, J. Garg, D.A. Haggerty, W.J. Hutchinson, D.L. Jack, E.C. Lai, H.J. Liu, D.P. Nusinew, A.M. Omar, S.S. Pao, I.T. Paulsen, J.A. Quan, M. Sliwinski, T.-T. Tseng, S. Wachi and G.B. Young (1999). Phylogenetic characterization of novel transport protein families revealed by genome analyses. Biochim. Biophys. Acta 1422: 1-56.
Saliba, K.J., R.E. Martin, A. Broer, R.I. Henry, C.S. McCarthy, M.J. Downie, R.J. Allen, K.A. Mullin, G.I. McFadden, S. Broer, and K. Kirk. (2006). Sodium-dependent uptake of inorganic phosphate by the intracellular malaria parasite. Nature 443: 582-585.
Santos-Beneit, F., A. Rodríguez-García, E. Franco-Domínguez, and J.F. Martín. (2008). Phosphate-dependent regulation of the low- and high-affinity transport systems in the model actinomycete Streptomyces coelicolor. Microbiology 154: 2356-2370.
Sekine, S.I., K. Nishii, T. Masaka, H. Kurita, M. Inden, and I. Hozumi. (2019). SLC20A2 variants cause dysfunctional phosphate transport activity in endothelial cells induced from Idiopathic Basal Ganglia Calcification patients-derived iPSCs. Biochem. Biophys. Res. Commun. 510: 303-308.
Versaw, W.K. and R.L. Metzenberg (1995). Repressible cation-phosphate symporters in Neurospora crassa. Proc. Natl. Acad. Sci. USA 92: 3884-3887.
Wagner, C.A., D. Egli-Spichtig, and I. Rubio-Aliaga. (2025). Updates on renal phosphate transport. Curr Opin Nephrol Hypertens 34: 269-275.
Wallingford MC. and Giachelli CM. (2014). Loss of PiT-1 results in abnormal endocytosis in the yolk sac visceral endoderm. Mech Dev. 133:189-202.
Wang, C., Y. Li, L. Shi, J. Ren, M. Patti, T. Wang, J.R. de Oliveira, M.J. Sobrido, B. Quintáns, M. Baquero, X. Cui, X.Y. Zhang, L. Wang, H. Xu, J. Wang, J. Yao, X. Dai, J. Liu, L. Zhang, H. Ma, Y. Gao, X. Ma, S. Feng, M. Liu, Q.K. Wang, I.C. Forster, X. Zhang, and J.Y. Liu. (2012). Mutations in SLC20A2 link familial idiopathic basal ganglia calcification with phosphate homeostasis. Nat. Genet. 44: 254-256.
Xiao, P., Y. Zhu, H. Xu, J. Li, A. Tao, H. Wang, D. Cheng, X. Dou, and L. Guo. (2024). CTGF regulates mineralization in human mature chondrocyte by controlling Pit-1 and modulating ANK via the BMP/Smad signalling. Cytokine 174: 156460.